MNXR153143: reaction in the MetaNetX namespace

Reaction: triphosphate (MNXM332) + adenosylcob(III)alamin-[corrinoid adenosyltranferase] (MNXM743792) = ATP (MNXM3) + cob(I)alamin-[cyanocobalamin reductase CblC] (MNXM743850)
Not balanced or not checked.
Compounds:
- triphosphate (MNXM332; chebi:18036), O10P3, charge -5, SMILES O=P([O-])([O-])OP(=O)([O-])OP(=O)([O-])[O-]
- adenosylcob(III)alamin-[corrinoid adenosyltranferase] (MNXM743792; metacycM:B12-Corrinoid-Adenosyltranferase), C72H100CoN18O17P*, charge 0, SMILES [*].CC1=C(C)C=C2C(=C1)N=CN2[C@H]1O[C@H](CO)[C@@H](OP(=O)([O-])O[C@@H](C)CNC(=O)CC[C@]2(C)C3=C(C)C4=[N+]5C(=CC6=[N+]7C(=C(C)C8=[N+]9[C@@](C)([C@@H]([C@@H]2CC(N)=O)N3[Co-2]579C[C@H]2O[C@@H](N3C=NC5=C(N)N=CN=C53)[C@H](O)[C@@H]2O)[C@@](C)(CC(N)=O)[C@@H]8CCC(N)=O)[C@@](C)(CC(N)=O)[C@@H]6CCC(N)=O)C(C)(C)[C@@H]4CCC(N)=O)[C@H]1O
- ATP (MNXM3; chebi:30616), C10H12N5O13P3, charge -4, SMILES NC1=NC=NC2=C1N=CN2[C@@H]1O[C@H](COP(=O)([O-])OP(=O)([O-])OP(=O)([O-])[O-])[C@@H](O)[C@H]1O
- cob(I)alamin-[cyanocobalamin reductase CblC] (MNXM743850; metacycM:Cob-I-alamin-CblC), C62H88CoN13O14P*, charge -1, SMILES [*].CC1=C(C)C=C2C(=C1)N=CN2[C@H]1O[C@H](CO)[C@@H](OP(=O)([O-])O[C@H](C)CNC(=O)CC[C@@]2(C)C3=C(C)C4=[N+]5C(=CC6=[N+]7C(=C(C)C8=[N+]9[C@@](C)([C@@H]([C@@H]2CC(N)=O)N3[Co-3]579)[C@@](C)(CC(N)=O)[C@@H]8CCC(N)=O)[C@@](C)(CC(N)=O)[C@@H]6CCC(N)=O)C(C)(C)[C@@H]4CCC(N)=O)[C@H]1O

The same reaction in each source database:
- MetaCyc COBALADENOSYLTRANS-RXN: cob(I)alamin-[corrinoid adenosyltranferase] + ATP + H+ => adenosylcob(III)alamin-[corrinoid adenosyltranferase] + triphosphate
